Target: HOXD4
Organism: Homo sapiens
Identifier: P09016
Protein name: Homeobox protein Hox-D4

Regulation collected from pathway and interaction resources:
1. HIPK1 (Homeodomain-interacting protein kinase 1) acts on HOXD4 [HPRD, PhosphoPoint; PMID 9748262]
2. RARA (Retinoic acid receptor alpha) acts on HOXD4 [SPIKE; PMID 16081280]
3. PAX6 (Paired box protein Pax-6) induces transcription of HOXD4 [Pavlidis2021; PMID 17010333]
4. RARA (Retinoic acid receptor alpha) induces transcription of HOXD4 [PAZAR, RegNetwork, TFactS, TRED, DoRothEA confidence A; PMID 7908827]
5. RARB (Retinoic acid receptor beta) induces transcription of HOXD4 [TFactS; PMID 7908827]
6. Binding partners, no direction known: PBX1 [HPRD, SPIKE; PMID 10523646]

Intercellular roles and location: intracellular